A KEGG ortholog group

[Pathways]
Cationic antimicrobial peptide (CAMP) resistance (map01503)
Two-component system (map02020)

The ortholog described above: two-component system, OmpR family, sensor histidine kinase BasS
KEGG ortholog K07643
Symbol: basS
EC: 2.7.13.3

[Genes in model organisms]
Escherichia coli K-12 MG1655: basS
